Nepinalone (INN)
KEGG drug D07396

## Properties
  Formula: C18H25NO
  Exact mass: 271.1936
  Mol weight: 271.40

## Efficacy
  Antitussive

## Classification
  Anatomical Therapeutic Chemical (ATC) classification > R RESPIRATORY SYSTEM > R05 COUGH AND COLD PREPARATIONS > R05D COUGH SUPPRESSANTS, EXCL. COMBINATIONS WITH EXPECTORANTS > R05DB Other cough suppressants > R05DB26 Nepinalone

## Comment
  ATC code: R05DB26

## Cross-references
  CAS: 22443-11-4
  PubChem: 51091732
  LigandBox: D07396
